Pathway figure: TNFA signaling pathway
Paper: Integrated modeling and experimental approach for determining transcription factor profiles from fluorescent reporter data. Zuyi Huang, et al. BMC Syst Biol. 2008;2:64-64. PMC2491602, F6
Possible Homo sapiens genes, matched automatically to the figure's text: TRADD, TRAF2, FADD

Caption: TNF-α signaling pathway.
